Organism: Homo sapiens
Modification: acetylation

Substrates and sites (the sources may list a subunit or partner of the modifying enzyme):
1. H3-3B: Lys10 [SIGNOR; PMID 34811519]; Lys15 [SIGNOR; PMID 34811519]
2. H3-4: Lys10 [SIGNOR; PMID 34811519]; Lys15 [SIGNOR; PMID 34811519]
3. H3-5: Lys10 [SIGNOR; PMID 34811519]; Lys15 [SIGNOR; PMID 34811519]
4. H3-7: Lys10 [SIGNOR; PMID 34811519]; Lys15 [SIGNOR; PMID 34811519]
5. H3C13: Lys10 [SIGNOR; PMID 34811519]; Lys15 [SIGNOR; PMID 34811519]
6. H3C3: Lys10 [SIGNOR; PMID 34811519]; Lys15 [SIGNOR; PMID 34811519]
7. H3Y1: Lys10 [SIGNOR; PMID 34811519]
8. H3Y2: Lys10 [SIGNOR; PMID 34811519]

Enzyme: SUPT3H
Protein name: Transcription initiation protein SPT3 homolog